3-hydroxy-C18-CoA (cpd16771) in ModelSEED biochemistry

Formed in:
- H2O + trans-2-C18-CoA <=> 3-hydroxy-C18-CoA (rxn12957)
- NADPH + H+ + 3-keto-C18-CoA <=> NADP + 3-hydroxy-C18-CoA (rxn13001)
Consumed in:
- NAD + 3-hydroxy-C18-CoA <=> NADH + H+ + 3-keto-C18-CoA (rxn12965)
- 3-hydroxy-C18-CoA <=> trans-2-C18-CoA (rxn13165)